Reaction: L-Ornithine + 2-Oxo acid <-> L-Amino acid + L-Glutamate 5-semialdehyde (SABIO-RK)
KEGG Reaction: R01343